sodium arsenate
Bos taurus, Comparative Toxicogenomics Database, MeSH C009277

Interactions in context:
- [PNP protein co-treated with Dithiothreitol] results in increased reduction of sodium arsenate analog (PMID 19474219)
